# Lucidine B
KEGG compound C09869
Also called: Serratanine

[Properties]
Formula: C30H49N3O
Exact mass: 467.3876
Mol weight: 467.73

[Cross-references]
CAS: 71384-23-1
PubChem: 12055
ChEBI: 181356 6556
KNApSAcK: C00001941
J-GLOBAL: J19.490E
